IDI2 (Homo sapiens): relations recorded in Comparative Toxicogenomics Database

IDI2 is affected by 17beta-estradiol [PMID 19484750, 31614463]; Aflatoxin B2 alpha [PMID 30157460]; aflatoxin B1 [PMID 27153756, 30157460]; cisplatin [PMID 27392435]; urethane [PMID 28818685].